7alpha-Hydroxycholesterol
Organism: Homo sapiens

Receptors in cell-cell communication lists:
- GPR183 (G protein-coupled receptor 183): listed by MetaLinksDB; metabolite activation
- RORA (Nuclear receptor ROR-alpha): listed by MetaLinksDB; metabolite binding; score 635
- RORC (Nuclear receptor ROR-gamma): listed by MetaLinksDB; metabolite binding; score 655